Aspartame
Gallus gallus, Comparative Toxicogenomics Database, MeSH D001218

Effects on cell and tissue processes:
- Aspartame results in increased angiogenesis, in Embryo, Nonmammalian, Chorioallantoic Membrane (PMID 24925367)
